Pathway figure: Canonical pathway for miRNA biogenesis
Paper: The Interplay between MicroRNAs and Cellular Components of Tumour Microenvironment (TME) on Non-Small-Cell Lung Cancer (NSCLC) Progression. Sook Shien Lee, et al. J Immunol Res. 2019;2019:3046379. PMC6421779, F1
Automatic matches of the figure's words to Homo sapiens gene names (unchecked): DROSHA, DGCR8, RAN, PAN2, PAN3

Caption: Canonical pathway for miRNA biogenesis. Transcription of miRNA genes results in the formation of primary miRNA (pri-miRNA). Cleavage of pri-miRNA by the Drosha-DiGeorge Syndrome Critical Region 8 (Drosha-DGCR8) complex produces precursor miRNA (pre-miRNA). Pre-miRNAs are then transported from the nucleus to the cytoplasm by the exportin 5/RanGTP transport complex followed by terminal loop cleavage by endoribonuclease Dicer to produce mature miRNA/miRNA duplex. Red and blue strands in mature miRNA/miRNA duplex represent passenger and guide strands, respectively. The duplex is loaded into the Argonaute (AGO) family of proteins, and the passenger strand of the duplex is degraded while the guide strand is retained, forming the miRNA-induced silencing complex (miRISC). The guide strand directs miRISC to target mRNAs, resulting in mRNA degradation and/or translational repression. miRISC directly cleaves target mRNA with perfect compatibility with miRNA. For mRNA with a partial complementary target site, miRISC suppresses its translation initiation by disturbing the formation of eukaryotic translation initiation factor 4F (eIF4F), a multiprotein complex composed of eIF4E, eIF4G, and eIF4A subunits. Besides, GW182 proteins which are recruited to the miRISC cause translational repression and deadenylation of target mRNAs by the recruitment of the CCR4-NOT and Pan2/Pan3 deadenylase complexes.
